RHEA:51256: (9S)-hydroperoxy-(10E,12Z,15Z)-octadecatrienoate + O2 = (9S,16S)-dihydroperoxy-(10E,12Z,14E)-octadecatrienoate

Left side:
- (9S)-hydroperoxy-(10E,12Z,15Z)-octadecatrienoate [(9S,10E,12Z,15Z)-9-hydroperoxyoctadeca-10,12,15-trienoate]: CHEBI:60962; formula C18H29O4, charge -1; SMILES CC/C=C\C/C=C\C=C\[C@H](CCCCCCCC(=O)[O-])OO
- O2 [dioxygen]: CHEBI:15379; formula O2, charge 0; SMILES O=O
Right side:
- (9S,16S)-dihydroperoxy-(10E,12Z,14E)-octadecatrienoate [(9S,10E,12Z,14E,16S)-9,16-bis(hydroperoxy)octadecatrienoate]: CHEBI:133991; formula C18H29O6, charge -1; SMILES CC[C@@H](/C=C/C=C\C=C\[C@H](CCCCCCCC(=O)[O-])OO)OO
Reaction SMILES (left to right): CC/C=C\C/C=C\C=C\[C@H](CCCCCCCC(=O)[O-])OO.O=O>>CC[C@@H](/C=C/C=C\C=C\[C@H](CCCCCCCC(=O)[O-])OO)OO
Status: approved, chemically balanced.

Enzymes curated in Swiss-Prot (1 proteins, 1 organisms):
- Pyricularia oryzae (strain 70-15 / ATCC MYA-4617 / FGSC 8958) (Rice blast fungus) (Magnaporthe oryzae): MGG_08499, Manganese lipoxygenase (G4NAP4; experimental; PMID:26264916, PMID:26783260)

Literature: PMID:23233731, PMID:26783260, PMID:26264916
